MNXR170251: reaction in the MetaNetX namespace

Reaction: (3S)-3-hydroxy-L-aspartyl-[protein] (MNXM1090762) + CO2 (MNXM13) + succinate (MNXM25) = L-aspartyl-[protein] (MNXM1091330) + 2-oxoglutarate (MNXM1368744) + O2 (MNXM735438)
Not balanced or not checked.

The same reaction in each source database:
- Rhea 54276: L-aspartyl-[protein] + 2-oxoglutarate + O2 = (3S)-3-hydroxy-L-aspartyl-[protein] + succinate + CO2
